Phenanthrene-4-carboxylate (cpd19519) in ModelSEED biochemistry

formula C15H9O2, charge -1, mass 222.0; SMILES O=C([O-])c1cccc2ccc3ccccc3c12; InChIKey HHZVGTSZLAQRSM-UHFFFAOYSA-M

Synonyms: 4-Phenanthroic acid

KEGG C18253

Formed in:
- H+ + Phenanthrene-4,5-dicarboxylate <=> CO2 + Phenanthrene-4-carboxylate (rxn16026, EC 4.1.1.-)
Consumed in:
- NADH + O2 + H+ + Phenanthrene-4-carboxylate => NAD + cis-3,4-Phenanthrenedihydrodiol-4-carboxylate (rxn16027, EC 1.14.12.-)